benzenesulfonate degradation (MetaCyc pathway; reactions matched in BKMS-react)

-  (EC 1.14.12): benzenesulfonate + NADH + dioxygen = sulfite + NAD+ + catechol
   note: natural substrates
   ids: MetaCyc BSDOSALCAL-RXN
Gene names in square brackets are Swiss-Prot proteins with that EC number.